MNXR100837: Indole 3 pyruvate decarboxylase

Reaction: CO2 + indole-3-acetaldehyde = H(+) + indole-3-pyruvate
Mass and charge balanced.
EC numbers: 4.1.1.43 (phenylpyruvate decarboxylase); 4.1.1.74 (indolepyruvate decarboxylase)

The same reaction in each source database:
- BiGG INDPYRD (Indole 3 pyruvate decarboxylase): CO2 CO2 + Indole 3 acetaldehyde C10H9NO = H+ + Indolepyruvate C11H8NO3
- KEGG R01974 (3-(indol-3-yl)pyruvate carboxy-lyase [(2-indol-3-yl)acetaldehyde-forming]): Indolepyruvate <=> Indole-3-acetaldehyde + CO2
- MetaCyc 4.1.1.74-RXN: H+ + (indol-3-yl)pyruvate => CO2 + (indol-3-yl)acetaldehyde
- Rhea 18017: indole-3-pyruvate + H(+) = indole-3-acetaldehyde + CO2
- SABIO-RK 2017: Indolepyruvate = CO2 + Indole-3-acetaldehyde
- ModelSEED rxn01450 (3-(indol-3-yl)pyruvate carboxy-lyase [(2-indol-3-yl)acetaldehyde-forming]; 3-(indol-3-yl)pyruvate carboxy-lyase; Indol-3-yl-pyruvate carboxy-lyase; Indole-3-pyruvate carboxylase; Indole-3-pyruvate decarboxylase; R01974; indol pyruvate decarboxylase; indol-3-yl-pyruvate carboxy-lyase; indolepyruvate decarboxylase): H+ + Indolepyruvate = CO2 + Indoleacetaldehyde
- ModelSEED rxn18925 (indolepyruvate decarboxylase; 3-(indol-3-yl)pyruvate carboxy-lyase; 3-(indol-3-yl)pyruvate carboxy-lyase [(2-indol-3-yl)acetaldehyde-forming]; 4.1.1.74-RXN.n; Indol-3-yl-pyruvate carboxy-lyase; Indole-3-pyruvate carboxylase; Indole-3-pyruvate decarboxylase; indol pyruvate decarboxylase; indol-3-yl-pyruvate carboxy-lyase): H+ + Indolepyruvate = CO2 + Indoleacetaldehyde
- VMH INDPYRD: h + Indolepyruvate => Carbon dioxide + indol-3-ylacetaldehyde
